Organism: Methanothermobacter thermautotrophicus (strain ATCC 29096 / DSM 1053 / JCM 10044 / NBRC 100330 / Delta H) (Methanobacterium thermoautotrophicum)

Sub-pathway: 5-amino-1-(5-phospho-D-ribosyl)imidazole from N(2)-formyl-N(1)-(5-phospho-D-ribosyl)glycinamide
Step 1 of 2: Phosphoribosylformylglycinamidine synthase subunit PurL, gene purL (MTH_1374), UniProt O27427, EC 6.3.5.3
  N(2)-formyl-N(1)-(5-phospho-beta-D-ribosyl)glycinamide + L-glutamine + ATP + H2O = 2-formamido-N(1)-(5-O-phospho-beta-D-ribosyl)acetamidine + L-glutamate + ADP + phosphate + H(+) [RHEA:17129]
  Location: Cytoplasm
  Function: Part of the phosphoribosylformylglycinamidine synthase complex involved in the purines biosynthetic pathway. Catalyzes the ATP-dependent conversion of formylglycinamide ribonucleotide (FGAR) and glutamine to yield formylglycinamidine ribonucleotide (FGAM) and glutamate. The FGAM synthase complex is composed of three subunits. PurQ produces an ammonia molecule by converting glutamine to glutamate. PurL transfers the ammonia molecule to FGAR to form FGAM in an ATP-dependent manner. PurS interacts with PurQ and PurL and is thought to assist in the transfer of the ammonia molecule from PurQ to PurL.
  Evidence for the pathway: by sequence model
Step 1 of 2: Phosphoribosylformylglycinamidine synthase subunit PurQ, gene purQ (MTH_168), UniProt O26270, EC 6.3.5.3, 3.5.1.2
  N(2)-formyl-N(1)-(5-phospho-beta-D-ribosyl)glycinamide + L-glutamine + ATP + H2O = 2-formamido-N(1)-(5-O-phospho-beta-D-ribosyl)acetamidine + L-glutamate + ADP + phosphate + H(+) [RHEA:17129]
  L-glutamine + H2O = L-glutamate + NH4(+) [RHEA:15889]
  Location: Cytoplasm
  Evidence for the pathway: by sequence model
Step 1 of 2: Phosphoribosylformylglycinamidine synthase subunit PurS, gene purS (MTH_169), UniProt O26271, EC 6.3.5.3
  N(2)-formyl-N(1)-(5-phospho-beta-D-ribosyl)glycinamide + L-glutamine + ATP + H2O = 2-formamido-N(1)-(5-O-phospho-beta-D-ribosyl)acetamidine + L-glutamate + ADP + phosphate + H(+) [RHEA:17129]
  Location: Cytoplasm
  Function: Part of the phosphoribosylformylglycinamidine synthase complex involved in the purines biosynthetic pathway. Catalyzes the ATP-dependent conversion of formylglycinamide ribonucleotide (FGAR) and glutamine to yield formylglycinamidine ribonucleotide (FGAM) and glutamate. The FGAM synthase complex is composed of three subunits. PurQ produces an ammonia molecule by converting glutamine to glutamate. PurL transfers the ammonia molecule to FGAR to form FGAM in an ATP-dependent manner. PurS interacts with PurQ and PurL and is thought to assist in the transfer of the ammonia molecule from PurQ to PurL.
  Evidence for the pathway: by sequence model
Step 2 of 2: Phosphoribosylformylglycinamidine cyclo-ligase, gene purM (MTH_1204), UniProt O27272, EC 6.3.3.1
  2-formamido-N(1)-(5-O-phospho-beta-D-ribosyl)acetamidine + ATP = 5-amino-1-(5-phospho-beta-D-ribosyl)imidazole + ADP + phosphate + H(+) [RHEA:23032]
  Location: Cytoplasm

Sub-pathway: 5-amino-1-(5-phospho-D-ribosyl)imidazole-4-carboxylate from 5-amino-1-(5-phospho-D-ribosyl)imidazole (N5-CAIR route)
Step 2 of 2: Probable N5-carboxyaminoimidazole ribonucleotide mutase, gene purE (MTH_1393), UniProt P41654, EC 5.4.99.18
  5-carboxyamino-1-(5-phospho-D-ribosyl)imidazole + H(+) = 5-amino-1-(5-phospho-D-ribosyl)imidazole-4-carboxylate [RHEA:13193]
  Function: Catalyzes the conversion of N5-carboxyaminoimidazole ribonucleotide (N5-CAIR) to 4-carboxy-5-aminoimidazole ribonucleotide (CAIR).
  Evidence for the pathway: by sequence model

Sub-pathway: 5-amino-1-(5-phospho-D-ribosyl)imidazole-4-carboxamide from 5-amino-1-(5-phospho-D-ribosyl)imidazole-4-carboxylate
Step 1 of 2: Phosphoribosylaminoimidazole-succinocarboxamide synthase, gene purC (MTH_170), UniProt O26272, EC 6.3.2.6
  5-amino-1-(5-phospho-D-ribosyl)imidazole-4-carboxylate + L-aspartate + ATP = (2S)-2-[5-amino-1-(5-phospho-beta-D-ribosyl)imidazole-4-carboxamido]succinate + ADP + phosphate + 2 H(+) [RHEA:22628]
Step 2 of 2: Adenylosuccinate lyase, gene purB (MTH_1537), UniProt O27580, EC 4.3.2.2
  N(6)-(1,2-dicarboxyethyl)-AMP => fumarate + AMP [RHEA:16853]
  (2S)-2-[5-amino-1-(5-phospho-beta-D-ribosyl)imidazole-4-carboxamido]succinate => 5-amino-1-(5-phospho-beta-D-ribosyl)imidazole-4-carboxamide + fumarate [RHEA:23920]
  Function: Catalyzes two reactions in de novo purine nucleotide biosynthesis. Catalyzes the breakdown of 5-aminoimidazole- (N-succinylocarboxamide) ribotide (SAICAR or 2-[5-amino-1-(5-phospho-beta-D-ribosyl)imidazole-4-carboxamido]succinate) to 5-aminoimidazole-4-carboxamide ribotide (AICAR or 5-amino-1-(5-phospho-beta-D-ribosyl)imidazole-4-carboxamide) and fumarate, and of adenylosuccinate (ADS or N(6)-(1,2-dicarboxyethyl)-AMP) to adenosine monophosphate (AMP) and fumarate.

Sub-pathway: 5-formamido-1-(5-phospho-D-ribosyl)imidazole-4-carboxamide from 5-amino-1-(5-phospho-D-ribosyl)imidazole-4-carboxamide (formate route)
Step 1 of 1: 5-formaminoimidazole-4-carboxamide-1-(beta)-D-ribofuranosyl 5'-monophosphate synthetase, gene purP (MTH_1201), UniProt O27269, EC 6.3.4.23
  5-amino-1-(5-phospho-beta-D-ribosyl)imidazole-4-carboxamide + formate + ATP = 5-formamido-1-(5-phospho-D-ribosyl)imidazole-4-carboxamide + ADP + phosphate [RHEA:24836]
  Cofactors: Mg(2+), Mn(2+)
  Evidence for the pathway: by sequence model

Sub-pathway: IMP from 5-formamido-1-(5-phospho-D-ribosyl)imidazole-4-carboxamide
Step 1 of 1: IMP cyclohydrolase, gene purO (MTH_1020), UniProt O27099, EC 3.5.4.10
  IMP + H2O = 5-formamido-1-(5-phospho-D-ribosyl)imidazole-4-carboxamide [RHEA:18445]
  Evidence for the pathway: by sequence model

Sub-pathway: N(1)-(5-phospho-D-ribosyl)glycinamide from 5-phospho-alpha-D-ribose 1-diphosphate
Step 1 of 2: Amidophosphoribosyltransferase, gene purF (MTH_646), UniProt O26742, EC 2.4.2.14
  5-phospho-beta-D-ribosylamine + L-glutamate + diphosphate = 5-phospho-alpha-D-ribose 1-diphosphate + L-glutamine + H2O [RHEA:14905]
  Cofactors: Mg(2+), [4Fe-4S] cluster
  Function: Catalyzes the formation of phosphoribosylamine from phosphoribosylpyrophosphate (PRPP) and glutamine.
  Evidence for the pathway: by sequence model
Step 2 of 2: Phosphoribosylamine--glycine ligase, gene purD (MTH_1445), UniProt O27494, EC 6.3.4.13
  5-phospho-beta-D-ribosylamine + glycine + ATP = N(1)-(5-phospho-beta-D-ribosyl)glycinamide + ADP + phosphate + H(+) [RHEA:17453]
  Cofactors: Mg(2+), Mn(2+)
  Evidence for the pathway: by sequence model

Pathway: IMP biosynthesis via de novo pathway (purine metabolism) in Methanothermobacter thermautotrophicus (strain ATCC 29096 / DSM 1053 / JCM 10044 / NBRC 100330 / Delta H) (Methanobacterium thermoautotrophicum).
